# 4',6,7-Trihydroxyisoflavone <=> Glycitein
KEGG reaction R07717

Equation
4',6,7-Trihydroxyisoflavone <=> Glycitein

Compounds
- 4',6,7-Trihydroxyisoflavone (C14314, C15H10O5)
- Glycitein (C14536, C16H12O5)

Substrate-product pairs
- 4',6,7-Trihydroxyisoflavone / Glycitein (RC00392)

Pathways
- Isoflavonoid biosynthesis (map00943)
- Biosynthesis of secondary metabolites (map01110)

Comment
- unclear reaction
